bptf (ZFIN:ZDB-GENE-030131-3200)
GO-CAM causal activity model. Organism: Danio rerio.

Annotated activities:
- bptf has RNA polymerase II cis-regulatory region sequence-specific DNA binding [PMID 26041917]
- bptf has histone octamer slider activity [PMID 26041917]
- bptf acts causally upstream of or within regulation of transcription by RNA polymerase II [PMID 26041917]
- bptf acts causally upstream of or within neural plate anterior/posterior regionalization [PMID 26041917]
- bptf acts causally upstream of or within cranial skeletal system development [PMID 28942966]
- bptf has protein binding; input smad2 [PMID 26041917]
- bptf has protein binding; input smarca1 [PMID 26041917]